Pathway figure: Proposed model for the regulatory role of methenyl-dH4MPT in methylotrophic metabolism in M
Paper: Methenyl-Dephosphotetrahydromethanopterin Is a Regulatory Signal for Acclimation to Changes in Substrate Availability in Methylobacterium extorquens AM1. N. Cecilia Martinez-Gomez, et al. J Bacteriol. 2015 Jun;197(12):2020-2026. PMC4438218, F1
Candidate Homo sapiens genes, from OCR of the figure and alias matching: GCK, HPR, HP

Caption: Proposed model for the regulatory role of methenyl-dH4MPT in methylotrophic metabolism in M. extorquens AM1. When methanol availability increases, the carbon flux to the methylotrophic oxidation pathway upshifts and methenyl-dH4MPT accumulates, inhibiting production of methylene-H4F and, thus, assimilatory metabolism. Formate utilization shifts to oxidative metabolism, producing more CO2. Upregulation of the assimilation cycles increases gradually over time. The genes involved in the reactions of the metabolic pathway are indicated next to the arrows. Abbreviations: dH4MPT, dephosphotetrahydromethanopterin; H4F, tetrahydrofolate; PGA, phosphoglyceric acid; PEP, phosphoenolpyruvate; OAA, oxaloacetate. The fae gene product is formaldehyde-activating enzyme, the mtdB and mtdA gene products are the methylene-tetrahydromethanopterin dehydrogenases MtdA and MtdB, the mch gene product is methenyl-dH4MPT cyclohydrolase, the fhc gene product is the formyltransferase/hydrolase complex, the fdh gene products are formate dehydrogenases, the ftfL gene product is formate-tetrahydrofolate ligase, and the fch gene product is methenyl-H4F cyclohydrolase. The major assimilation cycle, the serine cycle, is also depicted. The glyA gene product is serine hydroxymethyl transferase, the sga gene product is serine glyoxylate aminotransferase, the hpr gene product is hydroxypyruvate reductase, the gck gene product is glycerate kinase, the eno gene product is enolase, the ppc gene product is PEP carboxylase, the mdh gene product is malate dehydrogenase, the mtkAB gene products are malate thiokinases A and B, and the mclA gene product is malyl-CoA/β-methylmalyl-CoA lyase.
